Pathway figure: DEGs enriched KEGG map of the TNF signaling pathway in myocardial infarction
Paper: Identification of potentially relevant genes for myocardial infarction using RNA sequencing data analysis. Qiang Zhao, et al. Exp Ther Med. 2018 Feb;15(2):1456-1464. PMC5774508, F6
Candidate Homo sapiens genes, from OCR of the figure and alias matching: TNF, FADD, CAT, ITCH, FAS, IL15, TRAF2, SELE

Caption: DEGs enriched KEGG map of the TNF signaling pathway in myocardial infarction. Colored rectangle represents the DEG, the red and green represents upregulation and downregulation, respectively. DEGs, differentially expressed genes; TNF, tumor necrosis factor; KEGG, Kyoto Encyclopedia of Genes and Genomes.
